A drug

Properties:
* Formula: C24H28ClN3OS. (C4H4O4)2
* Exact mass: 673.1861
* Mol weight: 674.16

Efficacy:
* Antipsychotic

Name of this drug: Clothixamide maleate (USAN)
KEGG drug D02652

Comment:
* Thioxanthene derivative

Cross-references:
* CAS: 4434-20-2
* PubChem: 17396822
* LigandBox: D02652
* J-GLOBAL: J244.694D
